Text mining of the figure suggests these Homo sapiens genes: TDRD9, TDRD1, MAEL, PNLDC1

Caption: (A) Schematic illustration of the role of investigated proteins in the primary and secondary (ping-pong cycle) piRNA biogenesis. In the primary pathway, long, single-stranded transcripts (black) produced from piRNA clusters are processed by the endonuclease activity of mitochondrial protein MITOPLD, generating the pre-piRNAs (purple) with uridine at the first nucleotide position (1U) and are loaded onto MILI, a Nuage protein [, , ]. At these stages, the nucleocytoplasmic shuttling protein MAEL binds piRNA precursors and delivers them to pi-bodies that contain MILI and its binding partner TDRD1 [, ]. The 3’ end of pre- piRNAs is trimmed by a nuclease, PNLDC1, and modified by the methyltransferase HEN1 to generate mature primary piRNAs (blue). The mature primary piRNAs guide MILI to slice their complementary target RNAs such as retrotransposons transcripts and these processes cause the production of a series of secondary piRNAs (green) that associate with MILI and also MIWI2 (ping-pong cycle) [,]. MIWI2 and its interaction partner TDRD9 are found in piP bodies and don’t have a slicer activity, but the MIWI2–piRNA complexes can regulate gene transcription by epigenetic mechanisms including histone modification and DNA methylation of target genes [, ]. (B) Effects of OS on the expression of Tdrd9, Tdrd1, Mael, Mitopld, Mili, and Miwi. 1–2 (↓), 2–4 (↓↓), 4–8 (↓↓↓), and 8–15 (↓↓↓↓) times significantly decrease in the expression levels of studied genes compared to control.
Paper: Effect of ovarian stimulation on the expression of piRNA pathway proteins. Ismail Sari, et al. PLoS One. 2020;15(5):e0232629. PMC7197780, F1
Pathway figure: Effect of ovarian stimulation on the expression of piRNA pathway proteins
